Organism: Homo sapiens
Source: miRTarBase
Content: experimentally tested microRNA to target interactions; genes are those of the organism named

Weak evidence from HITS-CLIP, PMID 19536157 (3):
CFAP410, NFAM1, PARD3B

Weak evidence from HITS-CLIP, PMID 21572407 (3):
ANKRD36, IGF2BP1, RNF216

Weak evidence from HITS-CLIP, PMID 23313552 (9):
CNBP, RAD51, EXOSC2, THAP6, CTNNB1, SLC26A2, SCAMP3, EEIG2, RAB13

Weak evidence from HITS-CLIP, PMID 23824327 (59):
BAMBI ARHGEF5 AKR7L LIPC MRPL17 GNB4 IBA57 RGS9BP MTO1 GLYAT HPSE SGO1 SYNJ2 TMEM168 NAV1 CLK4 SRP19 DCAF7 CCS UGGT1 ZNF730 MAVS SIK2 ZNF281 QPRT
WDR12 A2ML1 ATP6V1G3 NKPD1 GPR155 TSHZ2 PDP2 TDRD1 GATA6 ORAI2 DVL1 TMED8 BPTF CISD3 ERGIC1 CTCFL ST3GAL2 PPP1R15A MTAP COMMD9 SLC1A5 ALG1 XKR4 SLC60A2 NDUFB5
OGFRL1 SMG1 VSIG1 TLCD4 SPIB WWC1 MEAF6 VEZT GK5

Weak evidence from HITS-CLIP, PMID 27418678 (7):
IL40, THRA, RNF121, ZFP14, MIEF1, APTX, FAM9B

Weak evidence from HITS-CLIP, PMID 28735896 (4):
AKR1A1, PAOX, TIPIN, WHAMM

Weak evidence from PAR-CLIP, PMID 20371350 (7):
ARID1A, EIF4E, ENTPD4, KIAA1191, LDHD, SEC23B, SULT1B1

Weak evidence from PAR-CLIP, PMID 21572407 (4):
PABIR2, LAPTM4A, KBTBD6, ZNF678

Weak evidence from PAR-CLIP, PMID 22012620 (5):
- ALG10B (ALG10 alpha-1,2-glucosyltransferase B)
- MYCN (MYCN proto-oncogene, bHLH transcription factor)
- MCAM (melanoma cell adhesion molecule)
- PLEKHB2 (pleckstrin homology domain containing B2)
- DDAH1 (dimethylarginine dimethylaminohydrolase 1)

Weak evidence from PAR-CLIP, PMID 22291592 (1):
PRMT3

Weak evidence from PAR-CLIP, PMID 23446348 (5):
- DYNLL2 (dynein light chain LC8-type 2)
- FRK (fyn related Src family tyrosine kinase)
- KRTAP5-6 (keratin associated protein 5-6)
- SESN2 (sestrin 2)
- SFT2D2 (SFT2 domain containing 2)

Weak evidence from PAR-CLIP, PMID 23592263 (13):
- KLHL25 (kelch like family member 25)
- MRPS27 (mitochondrial ribosomal protein S27)
- PEX26 (peroxisomal biogenesis factor 26)
- POTED (POTE ankyrin domain family member D)
- TAF1D (TATA-box binding protein associated factor, RNA polymerase I subunit D)
- DNLZ (DNL-type zinc finger)
- WIZ (WIZ zinc finger)
- LNPK (lunapark, ER junction formation factor)
- MID1IP1 (MID1 interacting protein 1)
- CYTH3 (cytohesin 3)
- CDK6 (cyclin dependent kinase 6)
- AMOTL2 (angiomotin like 2)
- EDEM3 (ER degradation enhancing alpha-mannosidase like protein 3)

Weak evidence from PAR-CLIP, PMID 24398324 (1):
NRBF2

Weak evidence from PAR-CLIP, PMID 26701625 (12):
ARHGDIA, DDA1, DDX6, EIF2S3, FOSL1, GTF3C1, HIGD2A, LRRC59, OGDH, PTPRJ, SHANK3, TTYH3

Weak evidence from PAR-CLIP, PMID 27292025 (22):
AK3, BCKDK, CANT1, CAPZA1, CISD2, DGAT2L6, EMC3, GPSM2, HEATR5A, KLHL7, LYN, MRPS23, PGCKA1, PIK3R2, RACGAP1, SEC14L4, SPTLC2, STK25, UROS, ZCCHC14, ZNF226, ZNF34

microRNA: hsa-miR-891a-3p
